Ankrah2021 - Genome scale metabolic model of Drosophila gut microbe Acetobacter pomorum (BioModels MODEL2002040003): Glycine biosynthesis
Organism: Acetobacter pomorum
1 reaction and 1 gene.

1. Glycine hydroxymethyltransferase, reversible, EC 2.1.2.1
   L-Serine + 5,6,7,8-Tetrahydrofolate <=> Glycine + H2O + 5,10-Methylenetetrahydrofolate  (cytoplasm)
   Genes: ApDm4_1078